MNXR197611: 2-hydroxyflavanone C-glucosyltransferase

Reaction: UDP + 6C-glucosyl-2-hydroxynaringenin + H(+) = UDP-alpha-D-glucose + 2,4,4',6-tetrahydroxydibenzoylmethane
Mass and charge balanced.
EC numbers: 2.4.1.360 (2-hydroxyflavanone C-glucosyltransferase)

The same reaction in each source database:
- MetaCyc RXN-11685: UDP-alpha-D-glucose + 1-(4-hydroxyphenyl)-3-(2,4,6-trihydroxyphenyl)propane-1,3-dione => 3-C-glucosyl-2,4,4',6-tetrahydroxydibenzoylmethane + UDP + H+
